C2a-C2b:*-C1a:C2c-C2c
KEGG reaction class RC01470 (atom-type changes at the reaction centre, the different atoms and the matched atoms)

[Substrate-product pairs]
* 24-Methylenelophenol / 24-Ethylidenelophenol

[Reactions]
* S-Adenosyl-L-methionine + 24-Methylenelophenol <=> S-Adenosyl-L-homocysteine + 24-Ethylidenelophenol (R05776)

[Pathways]
* Steroid biosynthesis (rn00100)
* Metabolic pathways (rn01100)
* Biosynthesis of secondary metabolites (rn01110)

[Orthologs]
* 24-methylenesterol C-methyltransferase [EC:2.1.1.143] (K08242)
